Glycolysis / Gluconeogenesis in an organism that the file does not name
Subsystem of OptFlux repository model iCyj826, a genome-scale metabolic model of an organism that the file does not name. It holds 20 reactions and 25 genes.
The model file names no subsystems; reactions are grouped by the subsystem or pathway that their identifiers have in BiGG, VMH, KEGG or MetaCyc, so a group may be only a fragment of its pathway.

- ATP + D-fructose-6-phosphate → H+ + ADP + D-fructose-1,6-bisphosphate in the cytosol. phosphofructokinase (EC 2.7.1.11), encoded by Cyan7822_3033 or Cyan7822_0159.
- 2-Phospho-D-glycerate ⇌ H2O + Phosphoenolpyruvate in the cytosol. 2-Phospho-D-glycerate hydro-lyase (EC 4.2.1.11), encoded by Cyan7822_1633.
- H+ + ADP + Phosphoenolpyruvate → Pyruvate + ATP in the cytosol. ATP:pyruvate O2-phosphotransferase (EC 2.7.1.40), encoded by Cyan7822_5122 or Cyan7822_1523.
- CO2 + 2-Hydroxyethyl-ThPP ⇌ Pyruvate + H+ + TPP in the cytosol. pyruvate:thiamin diphosphate acetaldehydetransferase (EC 1.2.4.1), encoded by Cyan7822_1703 and Cyan7822_2730.
- NAD + L-Lactate ⇌ NADH + Pyruvate + H+ in the cytosol. (S)-Lactate:NAD+ oxidoreductase (EC 1.1.1.27), encoded by Cyan7822_4413.
- NADP + Ethanol ⇌ H+ + NADPH + Acetaldehyde in the cytosol. Ethanol:NADP+ oxidoreductase (EC 1.1.1.2), encoded by Cyan7822_3470 or Cyan7822_3027.
- H2O + NAD + Acetaldehyde → NADH + 2 H+ + Acetate in the cytosol. Acetaldehyde:NAD+ oxidoreductase (EC 1.2.1.3), encoded by Cyan7822_5005.
- ATP + Acetate + CoA → PPi + AMP + Acetyl-CoA in the cytosol. Acetate:CoA ligase (AMP-forming) (EC 6.2.1.1), encoded by Cyan7822_0764.
- Acetyl-CoA + Dihydrolipoamide ⇌ CoA + S-Acetyldihydrolipoamide in the cytosol. acetyl-CoA:enzyme N6-(dihydrolipoyl)lysine S-acetyltransferase (EC 2.3.1.12), encoded by Cyan7822_4864.
- H2O + NADP + Acetaldehyde → 2 H+ + NADPH + Acetate in the cytosol. Acetaldehyde:NADP+ oxidoreductase (EC 1.2.1.4), encoded by Cyan7822_5005.
- 2-Phospho-D-glycerate ⇌ 3-Phosphoglycerate in the cytosol. 2-Phospho-D-glycerate 2,3-phosphomutase (EC 5.4.2.1), encoded by Cyan7822_3393 or Cyan7822_5767 or Cyan7822_5279.
- ATP + 3-Phosphoglycerate ⇌ ADP + 1,3-Bisphospho-D-glycerate in the cytosol. ATP:3-phospho-D-glycerate 1-phosphotransferase (EC 2.7.2.3), encoded by Cyan7822_1455.
- NADH + H+ + 1,3-Bisphospho-D-glycerate → NAD + Phosphate + Glyceraldehyde3-phosphate in the cytosol. D-Glyceraldehyde-3-phosphate:NAD+ oxidoreductase(phosphorylating) (EC 1.2.1.12), encoded by Cyan7822_4423.
- Glyceraldehyde3-phosphate ⇌ Glycerone-phosphate in the cytosol. D-Glyceraldehyde-3-phosphate ketol-isomerase (EC 5.3.1.1), encoded by Cyan7822_1688.
- H+ + NADPH + 1,3-Bisphospho-D-glycerate → Phosphate + NADP + Glyceraldehyde3-phosphate in the cytosol. D-Glyceraldehyde-3-phosphate:NADP+ oxidoreductase(phosphorylating) (EC 1.2.1.13), encoded by Cyan7822_4423.
- Oxaloacetate + ATP → ADP + CO2 + Phosphoenolpyruvate in the cytosol. ATP:oxaloacetate carboxy-lyase (transphosphorylating) (EC 4.1.1.49), encoded by Cyan7822_5417.
- Lipoamide + 2-Hydroxyethyl-ThPP → TPP + S-Acetyldihydrolipoamide in the cytosol. 2-(alpha-Hydroxyethyl)thiamine diphosphate:lipoamide (EC 1.2.4.1), encoded by Cyan7822_1703 and Cyan7822_2730.
- 5 Phosphate + Glycogen → H2O + 5 Glucose-1-phosphate in the cytosol. glycogen phosphorylase (EC 2.4.1.1), encoded by Cyan7822_2294 or Cyan7822_2322.
- Glucose-1-phosphate ⇌ D-glucose-6-phosphate in the cytosol. alpha-D-Glucose 1-phosphate 1,6-phosphomutase (EC 5.4.2.2), encoded by Cyan7822_2491.
- Ethanol + Pyrroloquinoline-quinone → Acetaldehyde + PQQH2 in the cytosol. alcohol dehydrogenase, forward rxn (ethanol -> acetaldehyde) (EC 1.1.1.1), encoded by (Cyan7822_1604) and (Cyan7822_3475).

Genes: Cyan7822_3033, Cyan7822_0159, Cyan7822_5122, Cyan7822_1523, Cyan7822_1633, Cyan7822_5005, Cyan7822_3470, Cyan7822_3027, Cyan7822_2491, Cyan7822_1688, Cyan7822_4423, Cyan7822_1455, Cyan7822_3393, Cyan7822_5767, Cyan7822_5279, Cyan7822_1703, Cyan7822_2730, Cyan7822_0764, Cyan7822_5417, Cyan7822_4413, Cyan7822_4864, Cyan7822_2294, Cyan7822_2322, Cyan7822_1604, Cyan7822_3475